1-deoxy-D-xylulose 5-phosphate biosynthesis in Yersinia enterocolitica serotype O:8 / biotype 1B (strain NCTC 13174 / 8081)

Class: Metabolic intermediate biosynthesis

Sub-pathway: 1-deoxy-D-xylulose 5-phosphate from D-glyceraldehyde 3-phosphate and pyruvate
Step 1 of 1: 1-deoxy-D-xylulose-5-phosphate synthase, gene dxs (YE3155), UniProt A1JNR7, EC 2.2.1.7
  D-glyceraldehyde 3-phosphate + pyruvate + H(+) = 1-deoxy-D-xylulose 5-phosphate + CO2 [RHEA:12605]
  Cofactors: Mg(2+), thiamine diphosphate
  Function: Catalyzes the acyloin condensation reaction between C atoms 2 and 3 of pyruvate and glyceraldehyde 3-phosphate to yield 1-deoxy-D-xylulose-5-phosphate (DXP).
  Evidence for the pathway: by sequence model
